Dimethylallyl diphosphate biosynthesis in Xanthomonas oryzae pv. oryzae (strain PXO99A)

Class: Isoprenoid biosynthesis

Sub-pathway: dimethylallyl diphosphate from (2E)-4-hydroxy-3-methylbutenyl diphosphate
Step 1 of 1: 4-hydroxy-3-methylbut-2-enyl diphosphate reductase, gene ispH (PXO_05537), UniProt B2STC6, EC 1.17.7.4
  isopentenyl diphosphate + 2 oxidized [2Fe-2S]-[ferredoxin] + H2O = (2E)-4-hydroxy-3-methylbut-2-enyl diphosphate + 2 reduced [2Fe-2S]-[ferredoxin] + 2 H(+) [RHEA:24488]
  dimethylallyl diphosphate + 2 oxidized [2Fe-2S]-[ferredoxin] + H2O = (2E)-4-hydroxy-3-methylbut-2-enyl diphosphate + 2 reduced [2Fe-2S]-[ferredoxin] + 2 H(+) [RHEA:24825]
  Cofactors: [4Fe-4S] cluster
  Evidence for the pathway: by sequence model
